ginsenoside Re
Rattus norvegicus, Comparative Toxicogenomics Database, MeSH C049864

Ginsenoside Re results in increased phosphorylation of protein:
- Akt1 (PMID 17878692)

Ginsenoside Re results in decreased expression of mRNA:
- Bax (PMID 12674765)

Ginsenoside Re results in increased expression of protein:
- Crp (PMID 16797897)

Ginsenoside Re results in increased expression of mRNA:
- Cyp8b1 (PMID 23835644)

Ginsenoside Re affects the phosphorylation of protein:
- Myl9 (PMID 24658813)

Ginsenoside Re affects the expression of mRNA:
- Mylk (PMID 24658813)

Ginsenoside Re affects the expression of protein:
- Mylk (PMID 24658813)

Interactions in context:
- ABCB11 protein results in increased transport of ginsenoside Re (PMID 25297453)
- ABCC2 protein results in increased transport of ginsenoside Re (PMID 25297453)
- ABCG2 protein results in increased transport of ginsenoside Re (PMID 25297453)
- ginsenoside Re inhibits the reaction [Dietary Fats inhibits the reaction [INS1 protein results in increased localization of SLC2A4 protein]] (PMID 22571876)
- ginsenoside Re inhibits the reaction [TNF protein results in increased degradation of NFKBIA protein] (PMID 17885204)
- SLCO1B2 protein binds to and results in increased transport of ginsenoside Re (PMID 25297453)

Effects on cell and tissue processes:
- ginsenoside Re results in decreased apoptotic process, in Myocytes, Cardiac (PMID 12674765)
- ginsenoside Re inhibits the reaction [APP protein alternative form results in increased cell death], in PC12 Cells (PMID 16564145)
- ginsenoside Re inhibits the reaction [Dietary Fats inhibits the reaction [INS1 protein results in increased glucose transmembrane transport]], in Muscle, Skeletal (PMID 22571876)
- Atropine inhibits the reaction [ginsenoside Re results in increased intestine smooth muscle contraction], in Jejunum (PMID 24658813)
- Calcium affects the reaction [ginsenoside Re affects intestine smooth muscle contraction], in Jejunum (PMID 24658813)
- ginsenoside Re affects intestine smooth muscle contraction, in Jejunum (PMID 24658813)
- Imatinib Mesylate inhibits the reaction [ginsenoside Re affects intestine smooth muscle contraction], in Jejunum (PMID 24658813)
- Phentolamine inhibits the reaction [ginsenoside Re results in decreased intestine smooth muscle contraction], in Jejunum (PMID 24658813)
- Propranolol inhibits the reaction [ginsenoside Re results in decreased intestine smooth muscle contraction], in Jejunum (PMID 24658813)
- Tetrodotoxin inhibits the reaction [ginsenoside Re affects intestine smooth muscle contraction], in Jejunum (PMID 24658813)
- Verapamil inhibits the reaction [ginsenoside Re affects intestine smooth muscle contraction], in Jejunum (PMID 24658813)
- [Rifampin results in decreased organic anion transport] which results in decreased transport of ginsenoside Re, in Liver, Bile (PMID 25297453)
- [[Rifampin results in decreased organic anion transport] which results in decreased transport of ginsenoside Re] which results in increased renal tubular secretion, in Kidney, Urine (PMID 25297453)
- Fulvestrant inhibits the reaction [ginsenoside Re results in increased positive regulation of large conductance calcium-activated potassium channel activity], in Arteries, Muscle, Smooth, Vascular, Cell Line (PMID 17878692)
- ginsenoside Re results in increased positive regulation of large conductance calcium-activated potassium channel activity, in Arteries, Muscle, Smooth, Vascular, Cell Line (PMID 17878692)
- NOS3 protein affects the reaction [ginsenoside Re results in increased positive regulation of large conductance calcium-activated potassium channel activity], in Arteries, Muscle, Smooth, Vascular, Cell Line (PMID 17878692)
- SH-6 compound inhibits the reaction [ginsenoside Re results in increased positive regulation of large conductance calcium-activated potassium channel activity], in Arteries, Muscle, Smooth, Vascular, Cell Line (PMID 17878692)
- Wortmannin inhibits the reaction [ginsenoside Re results in increased positive regulation of large conductance calcium-activated potassium channel activity], in Arteries, Muscle, Smooth, Vascular, Cell Line (PMID 17878692)
